D-myo-inositol-5-phosphate metabolism

Organisms with evidence: Arabidopsis thaliana col, Homo sapiens, Rattus norvegicus, Saccharomyces cerevisiae
Source: MetaCyc

Steps:
1. a 1-phosphatidyl-1D-myo-inositol 4,5-bisphosphate + H2O => a 1-phosphatidyl-1D-myo-inositol 5-phosphate + phosphate (EC 3.1.3.78; RXN-9779)
   enzyme: phosphatidylinositol 4,5-bisphosphate 4-phosphatase [Homo sapiens], encoded by TMEM55A (Q8N4L2), TMEM55B (Q86T03); located in late endosome membrane, lysosomal membrane
   enzyme: phosphatidylinositol-4,5-bisphosphate 4-phosphatase [Shigella flexneri], encoded by ipgD (CP0133)
   follows step 3
2. 1-phosphatidyl-1D-myo-inositol 3,5-bisphosphate + H2O => a 1-phosphatidyl-1D-myo-inositol 5-phosphate + phosphate (EC 3.1.3.95; RXN-10958)
   enzyme: phosphatidylinositol-3,5-bisphosphate 3-phosphatase [Homo sapiens], encoded by MTMR3 (Q13615); activated by a 1-phosphatidyl-1D-myo-inositol 5-phosphate (allosteric)
   enzyme: phosphatidylinositol-3,5-bisphosphate 3-phosphatase [Homo sapiens], encoded by MTMR14 (Q8NCE2)
3. a 1-phosphatidyl-1D-myo-inositol 5-phosphate + ATP => a 1-phosphatidyl-1D-myo-inositol 4,5-bisphosphate + ADP + H+ (EC 2.7.1.149; 2.7.1.149-RXN)
   enzyme: phosphatidylinositol-5-phosphate 4-kinase [Homo sapiens], encoded by PIP4K2A (P48426); inhibited by heparin; located in membrane
   follows step 1
4. a 1-phosphatidyl-1D-myo-inositol 4,5-bisphosphate + H2O => a 1,2-diacyl-sn-glycerol + D-myo-inositol (1,4,5)-trisphosphate + H+ (EC 3.1.4.11; 3.1.4.11-RXN)
   enzyme: 1-phosphatidylinositol-4,5-bisphosphate phosphodiesterase [Homo sapiens], encoded by PLCB1 (Q9NQ66); located in nuclear membrane, nuclear lumen, cytoplasm, nucleus
   enzyme: 1-phosphatidylinositol-4,5-bisphosphate phosphodiesterase [Homo sapiens], encoded by PLCE1 (Q9P212)
   enzyme: 1-phosphatidylinositol-4,5-bisphosphate phosphodiesterase [Homo sapiens], encoded by PLCB2 (Q00722), PLCG2 (P16885), PLCD1 (P51178); activated by Ca2+
   enzyme: phosphatidylinositol 4,5-bisphosphate lipase C, gene not recorded; activated by Mg2+, Ca2+; inhibited by Mn2+
   enzyme: phospholipase C [Arabidopsis thaliana], encoded by AtPLC1 (At5g58670), AtPLC2 (At3g08510); cofactors: Ca2+

Genes (13): TMEM55A, TMEM55B, ipgD, MTMR3, MTMR14, PIP4K2A, PLCB1, PLCE1, PLCB2, PLCG2, AtPLC1, PLCD1, AtPLC2

Identifier: PWY-6367
Pathway class: Cyclitol Biosynthesis; Phospholipid Biosynthesis
Part of: superpathway of inositol phosphate compounds
Linked pathways: 1-phosphatidyl-1D-myo-inositol 3,5-bisphosphate -> 3-phosphoinositide biosynthesis; D-myo-inositol (1,4,5)-trisphosphate -> D-myo-inositol (1,4,5)-trisphosphate degradation -> D-myo-inositol (1,3,4)-trisphosphate biosynthesis
Expected taxonomic range: Eukaryota
References: PMID 12897244, 11463365, 12859901, 18774718, 11716778, 164246, 10854858, 15247229, 9367159, 12119359, 12646134, 17008356, 16365287, 11676921, 17956977

Summary:
General Background

myo-Inositol-containing phospholipids play an important role in the control of cellular functions within eukaryotic cells, being part of the intracellular signal transductions pathways from various regulators, including hormones, neurotransmitters, growth factors, and serum [PMID 164246]. When these regulators interact with their receptors in cell membranes, they induce the hydrolysis of certain phosphoinositides to produce second messenger molecules.

phosphatidylinositol 5-phosphate was discovered in 1997 in mammalian fibroblasts as a source for phosphatidylinositol 4,5-bisphosphate [PMID 9367159], and is still considered the least-characterized member of the phosphoinositol family. It is believed to play a role as a regulator of membrane trafficking [PMID 18774718].

The best established pathway for the synthesis of phosphatidylinositol 5-phosphate is the dephosphorylation of 1-phosphatidyl-1D-myo-inositol 3,5-bisphosphate, catalyzed by a number of myotubularin-related phosphatases, such as MTMR3 [PMID 11676921] and MTMR14 [PMID 17008356]. Another source for the compound is the removal of the 4-phosphate group from a 1-phosphatidyl-1D-myo-inositol 4,5-bisphosphate by either of two dedicated phsphatases, encoded by TMEM55A and TMEM55B [PMID 16365287].

It has been shown that phosphatidylinositol 5-phosphate is phosphorylated to a 1-phosphatidyl-1D-myo-inositol 4,5-bisphosphate by phosphatidylinositol-5-phosphate 4-kinase, encoded by PIP4K2A [PMID 9367159]. However, the concentration of phosphatidylinositol 5-phosphate in the cell is very low (about 2% of phosphatidylinositol 4-phosphate), and thus it is unlikely that its main role is as a source of a 1-phosphatidyl-1D-myo-inositol 4,5-bisphosphate biosynthesis. However, the exact role of this compound in the cell is still unknown.
